NUP62: pathway-derived functional interactions
Reactome functional interaction network. Organism: Homo sapiens.

NUP62 acts on [activation, catalysis, same complex, shared input] KPNB1, RAN.
NUP62 acts on [activation, catalysis] KPNA1.
NUP62 acts on [activation, same complex, shared input] ALYREF, CASC3, EIF4A3, MAGOH, MAGOHB, NCBP1, NCBP2, NXF1, NXF2, NXT1, POLDIP3, RBM8A, RNPS1, SRRM1, UPF3B, XPO1.
NUP62 acts on [activation, shared input] CDC40, CHTOP, DHX38, SARNP, SLU7, SRSF1, SRSF11, SRSF2, SRSF3, SRSF4, SRSF5, SRSF6, SRSF7, SRSF9, THOC1, THOC2, THOC3, THOC5, THOC6, THOC7, U2AF1, U2AF1L4, U2AF2, ZC3H11A.
NUP62 acts on [activation] CPSF1, CPSF2, CPSF3, CPSF4, DDX20, EIF4E, FIP1L1, GEMIN2, GEMIN4, GEMIN5, GEMIN6, GEMIN7, GEMIN8, PHAX, SLBP, SMN1, SNRPB, SNRPD1, SNRPD2, SNRPD3, SNRPE, SNRPF, SNRPG, SNUPN, SYMPK, WDR33.
NUP62 acts on [catalysis, same complex, shared input] RANBP2.
NUP62 acts on [catalysis, same complex] UBE2I.
NUP62 acts on [catalysis, same reaction] KPNA2.
NUP62 acts on [catalysis] AGO2, AURKB, BIRC5, CDCA8, GCK, GCKR, HDAC4, HIKESHI, HNRNPC, HSPA1B, INCENP, IPO8, KPNA3, KPNA4, KPNA5, KPNA7, MDM2, PML, SP100, SUMO1, SUMO2, SUMO3, TOP2A, XPOT.
NUP62 inhibits (-) [inhibition] IRF3, IRF7.
NUP62 is acted on by [catalysis] CCNB1, CCNB2, CDK1, NEK6, NEK9.
NUP62 is acted on by [expression control] MAX.
NUP62 is functionally linked, without direction, to [same complex, shared input] AAAS, AHCTF1, BANF1, HMGA1, NDC1, NPM1, NUP107, NUP133, NUP153, NUP155, NUP160, NUP188, NUP205, NUP210, NUP214, NUP35, NUP37, NUP42, NUP43, NUP50, NUP54, NUP58, NUP85, NUP88, NUP93, NUP98, POM121, POM121C, PSIP1, RAE1, SEC13, SEH1L, TPR.
NUP62 is functionally linked, without direction, to [same complex] RANGAP1.
NUP62 is functionally linked, without direction, to [same reaction] GLE1, PIAS3.
NUP62 is functionally linked, without direction, to [shared input] DYNC1H1, DYNC1I1, DYNC1I2, DYNC1LI1, DYNC1LI2, DYNLL1, DYNLL2.
NUP62 is inhibited by (-) [inhibition] ISG15.